Dehydrodolichyl diphosphate synthase (RER2, YBR002C, UniProt P35196); also called DEDOL-PP synthase

Organism: Saccharomyces cerevisiae S288C
EC: 2.5.1.87
Location: Endoplasmic reticulum membrane; Peripheral membrane protein
General function: Involved in transferase activity, transferring alkyl or aryl (other than methyl) groups
Specific function: Cis-prenyl transferase that adds multiple copies of isopentenyl pyrophosphate (IPP) to farnesyl pyrophosphate (FPP) to produce dehydrodolichyl diphosphate (Dedol-PP)

Pathways:
Terpenoid backbone biosynthesis (PW002485); Terpenoid backbone biosynthesis (ec00900)

Reactions:
Farnesyl pyrophosphate + Isopentenyl pyrophosphate => di-trans, poly-cis-polyprenyl diphosphate (C80) + Pyrophosphate
Farnesyl pyrophosphate + Isopentenyl pyrophosphate <=> Pyrophosphate + geranylgeranyl diphosphate
Isopentenyl pyrophosphate + geranylgeranyl diphosphate <=> Pyrophosphate + pentaprenyl diphosphate + hydron
pentaprenyl diphosphate + Isopentenyl pyrophosphate <=> Pyrophosphate + hexaprenyl diphosphate
hexaprenyl diphosphate + Isopentenyl pyrophosphate + hydron <=> Pyrophosphate + heptaprenyl diphosphate
heptaprenyl diphosphate + Isopentenyl pyrophosphate <=> Pyrophosphate + octaprenyl diphosphate

Metabolites:
Isopentenyl pyrophosphate; Pyrophosphate; Farnesyl pyrophosphate; nonaprenyl diphosphate; geranylgeranyl diphosphate; pentaprenyl diphosphate; hexaprenyl diphosphate; heptaprenyl diphosphate; octaprenyl diphosphate; decaprenyl diphosphate; undecaprenyl diphosphate; dodecaprenyl diphosphate; tridecaprenyl diphosphate; tetradecaprenyl diphosphate; pentadecaprenyl diphosphate; hexadecaprenyl diphosphate; heptadecaprenyl diphosphate; octadecaprenyl diphosphate; hydron; di-trans, poly-cis-polyprenyl diphosphate (C80)

Gene Ontology:
Function: transferase activity, transferring alkyl or aryl (other than methyl) groups; catalytic activity; transferase activity

References:
PMID 9858571, PMID 8091860, PMID 7813418, PMID 14562106